3-methoxymorphinan
Homo sapiens, Comparative Toxicogenomics Database, MeSH C028657

Interactions in context:
- CYP2D6 protein affects the metabolism of 3-methoxymorphinan (PMID 15988119)
- CYP3A4 protein affects the chemical synthesis of 3-methoxymorphinan (PMID 15988119)
- CYP3A5 protein affects the chemical synthesis of 3-methoxymorphinan (PMID 15988119)
